Complex: ISW2 chromatin remodeling complex variant 2
Organism: Saccharomyces cerevisiae S288C
Complex Portal accession: CPX-734
Also called: ISW2 chromatin-remodeling complex; ISW2 complex; Imitation switch complex 2; CHRAC-like complex; Isw2p-Itc1p complex; Imitation switch two complex; CHRAC complex

ATP-dependent chromatin remodeling complex which is required for repression of early meiotic genes during mitotic cell growth. Slides mononucleosomes from the end to the center of DNA and requires the flexible, acidic patch of the histone H4 tail to efficiently dock its translocase on the nucleosome, for stimulating the ATPase activity and inducing nucleosome mobility. Preferentially bind nucleosome substrates containing ~70 bp extranucleosomal DNA at one entry/exit site of the nucleosome. ISW2 interacts with three nucleosomal and extranucleosomal regions. ITC1 and ISW2 bind to the region 2 helical turns from the dyad axis and a region closest to the entry/exit site. ITC1 subunit makes extensive contacts with extranucleosomal DNA. The absence of the histone fold dimer DPB4/DLS1 present in variant 1 (CPX-728) appears to alter the target gene profile regulated by this complex, the dimer acts to affect its nucleosome spacing activity, the ability to sense an adjacent nucleosome and to regulate remodeling.

Gene Ontology: CHRAC (GO:0008623); nucleosomal DNA binding (GO:0031492); DNA-dependent ATPase activity (GO:0008094); chromatin remodeling (GO:0006338); ATP binding (GO:0005524); regulation of transcription, DNA-templated (GO:0006355); ATPase-dependent chromatin remodeler activity (GO:0140658)

Components:
1. ITC1 (Imitation switch two complex protein 1, UniProt P53125)
2. ISW2 (ISWI chromatin-remodeling complex ATPase ISW2, UniProt Q08773)

EC: 3.6.1
Evidence: physical interaction evidence used in manual assertion (ECO:0000353); intact:EBI-787286
References: PMID 17491017